Category: Cytosol;Endoplasmic reticulum;Nucleoli
Organism: Homo sapiens
Source: HPA subcellular, main location

Members (6):
- RPL10A, RPL13, RPL29, RPL8, RPS27A, RPS3A